IL1RL1
Type: protein
Organism: Homo sapiens
Identifier: Q01638
Protein name: Interleukin-1 receptor-like 1

Targets:
1. IL1RL1 up-regulates the activity of IL1RAP by binding. PMID 35238669
2. IL1RL1 up-regulates the activity of IRAK1 by binding. PMID 16286016
3. IL1RL1 up-regulates the activity of IRAK4 by binding. PMID 16286016
4. IL1RL1 up-regulates the activity of MAP3K7 by binding. PMID 35238669
5. IL1RL1 up-regulates the activity of MYD88 by binding. PMID 16286016
6. IL1RL1 up-regulates the activity of TRAF6 by binding. PMID 16286016